MNXR179697: monodehydroascorbate reductase, putative

Reaction: NADH (MNXM10) [side 1] + 2 Ascorbate radical (MNXM1106980) [side 2] = 2 L-ascorbate (MNXM727871) [side 2] + NAD(+) (MNXM8) [side 1]
Not balanced or not checked. Transport between compartments.
Compounds:
- NADH (MNXM10; chebi:57945), C21H27N7O14P2, charge -2, SMILES NC(=O)C1=CN([C@@H]2O[C@H](COP(=O)([O-])OP(=O)([O-])OC[C@H]3O[C@@H](N4C=NC5=C4N=CN=C5N)[C@H](O)[C@@H]3O)[C@@H](O)[C@H]2O)C=CC1
- Ascorbate radical (MNXM1106980; seedM:cpd00766)
- L-ascorbate (MNXM727871; chebi:38290), C6H7O6, charge -1, SMILES O=C1O[C@H]([C@@H](O)CO)C([O-])=C1O
- NAD(+) (MNXM8; chebi:57540), C21H26N7O14P2, charge -1, SMILES NC(=O)C1=CC=C[N+]([C@@H]2O[C@H](COP(=O)([O-])OP(=O)([O-])OC[C@H]3O[C@@H](N4C=NC5=C4N=CN=C5N)[C@H](O)[C@@H]3O)[C@@H](O)[C@H]2O)=C1
EC numbers: 1.6.5.4 (monodehydroascorbate reductase (NADH))

The same reaction in each source database:
- ModelSEED rxn31204 (monodehydroascorbate reductase, putative; R_R00095_tmx): NADH [inside] + 3 H+ [inside] + 2 Ascorbate radical [outside] = NAD [inside] + 2 L-Ascorbate [outside]
